MATR3 protein (gene MATR3, UniProt A4IF82, BMDBP01656)

Organism: Bos taurus
Type: enzyme
General function: Involved in nucleic acid binding

Associated metabolites:
trans-Aconitic acid; Zinc